PhnF regulon
Enterobacter sp. 638, RegPrecise 3

Biological process: Phosphonate utilization
Regulator family: GntR/Others
Regulator locus tag: Ent638_0306
Regulog: PhnF - Enterobacteriales
Regulator type: Transcription factor
Regulation mode: repressor
Size: 11 genes in 1 operons
Method: comparative genomics reconstruction; positions are relative to the first gene's start codon

Regulated operons:
Operon phnF-phnG-phnH-phnI-phnJ-phnK-phnL-phnM-phnN-phnO-phnP
  Site: TTATCCAGACAT at 6 (score 4.9)
  phnF (Ent638_0306): Transcriptional regulator for phosphonate utilization, GntR family
  phnG (Ent638_0305): Methylphosphonate degradation complex, carbon-phosphorus lyase subunit PhnG
  phnH (Ent638_0304): Methylphosphonate degradation complex, carbon-phosphorus lyase subunit PhnH
  phnI (Ent638_0303): Methylphosphonate degradation complex, carbon-phosphorus lyase subunit PhnI
  phnJ (Ent638_0302): Methylphosphonate degradation complex, carbon-phosphorus lyase subunit PhnJ
  phnK (Ent638_0301): Methylphosphonate degradation complex, carbon-phosphorus lyase subunit PhnK
  phnL (Ent638_0300): Methylphosphonate degradation complex, carbon-phosphorus lyase subunit PhnL
  phnM (Ent638_0299): Alpha-D-ribose-1-methylphosphonate-5-triphosphate hydrolase
  phnN (Ent638_0298): Ribose 1,5-bisphosphokinase activity (phosphoribosyl diphosphate forming)
  phnO (Ent638_0297): Aminoalkylphosphonic acid N-acetyltransferase
  phnP (Ent638_0296): Phosphoribosyl 1,2-cyclic phosphodiesterase (EC 3.1.4.-)
